MNXR154421: Acetyl diaminopimelate deacetylase

Reaction: N6 Acetyl LL 2 6 diaminoheptanedioate (MNXM1092534) + H2O (WATER) = acetate (MNXM26) + (2S,6S)-2,6-diaminopimelate (MNXM644)
Not balanced or not checked.

The same reaction in each source database:
- BiGG ADPDS (Acetyl diaminopimelate deacetylase): LL-2,6-Diaminoheptanedioate + Acetate = H+ + H2O H2O + N6 Acetyl LL 2 6 diaminoheptanedioate
